EC 6.3.1.2: glutamine synthetase (BRENDA) (part 5 of 15)
Reaction: ATP + L-glutamate + NH3 = ADP + phosphate + L-glutamine
Variants in Escherichia coli: D50E (mutant D50E shows activity with Mn2+ but very low activity with Mg2+, and altered kcat/Km values for all three substrates. Mutant E327A has a decreased kcat/Km value for NH4+ compared to that of the wild-type enzyme. Asp-50 is likely involved in binding NH4+ and may also play a role in catalyzing deprotonation of NH4+ to form NH3. Glu-327 participates in lowering the free energy of the transition state involved in formation of the positively charged tetrahedral adduct resulting from the condensation of gamma-glutamyl phosphate and NH3) [Alibhai 1994]; H12D (each of the mutant proteins H4A, H4C, M8L, H12L, H12D retains an intact dodecameric ring structure and no significant changes in catalytic and regulatory behavior are caused by the amino acid substitutions on the dodecamer surface. The substitution Ala4His completely abolishes the (NH4)2SO4-induced aggregation. However the H4C mutant protein precipitates nearly completely under the same salting out conditions) [Dabrowski 1996]; H12L (each of the mutant proteins H4A, H4C, M8L, H12L, H12D retains an intact dodecameric ring structure and no significant changes in catalytic and regulatory behavior are caused by the amino acid substitutions on the dodecamer surface. The substitution Ala4His completely abolishes the (NH4)2SO4-induced aggregation. However the H4C mutant protein precipitates nearly completely under the same salting out conditions) [Dabrowski 1996]; H4A (each of the mutant proteins H4A, H4C, M8L, H12L, H12D retains an intact dodecameric ring structure and no significant changes in catalytic and regulatory behavior are caused by the amino acid substitutions on the dodecamer surface. The substitution Ala4His completely abolishes the (NH4)2SO4-induced aggregation. However the H4C mutant protein precipitates nearly completely under the same salting out conditions) [Dabrowski 1996]; H4C (each of the mutant proteins H4A, H4C, M8L, H12L, H12D retains an intact dodecameric ring structure and no significant changes in catalytic and regulatory behavior are caused by the amino acid substitutions on the dodecamer surface. The substitution Ala4His completely abolishes the (NH4)2SO4-induced aggregation. However the H4C mutant protein precipitates nearly completely under the same salting out conditions) [Dabrowski 1996]; M8L (each of the mutant proteins H4A, H4C, M8L, H12L, H12D retains an intact dodecameric ring structure and no significant changes in catalytic and regulatory behavior are caused by the amino acid substitutions on the dodecamer surface. The substitution Ala4His completely abolishes the (NH4)2SO4-induced aggregation. However the H4C mutant protein precipitates nearly completely under the same salting out conditions) [Dabrowski 1996]
Variants in Escherichia coli: E165C (mutant yields inter-subunit disulfide bonds connecting central loops. Inter-subunit disulfide bonds between the central loops causes no detectable changes in the KM-values for glutamate or ATP, nor the KD for either ATP or the transition state analog L-methionine sulfoximine. Covalent and quantitative adduction of the E165C mutant with iodo-acetamido-pyrene yields nearly fully active enzyme) [Pearson 2005]; Y397A (mutant enzyme behaves as if it is adenylated) [Luo 2005]; Y397F (the specific activity is almost double that of the wild-type enzyme, mutant enzyme behaves as if it is unadenylated) [Luo 2005]; Y397S (mutant enzyme behaves as if it is adenylated) [Luo 2005]
Subunits in Escherichia coli: x * 51800, sedimentation equilibrium experiments in 6 M urea [Zolkiewski 1995]; dodecamer [Berlicki 2008]
Molecular weight in Escherichia coli: 51800 Da (x * 51800, sedimentation equilibrium experiments in 6 M urea) [Zolkiewski 1995]
pH optimum in Escherichia coli: 6.9 (adenylated enzyme, Mn2+-dependent activity) [Luo 2005]; 8 (unadenylated enzyme, Mn2+-dependent activity) [Luo 2005]
Thermal stability in Escherichia coli: 60-80 °C (deactivation in the temperature range 60-80°C) [Jaindl 2006]
Stability in Escherichia coli: below 2 M urea the enzyme retains its dodecameric structure and full catalytic activity. In 6 M urea, dissociation into subunits [Zolkiewski 1995]; with myo-inositol (0.4 M) 70.1% residual activity after 60°C heat treatment, with pinitol (0.4 M) 74.2% residual activity after 60°C heat treatment, with quercitol (0.4 M) 75.5% residual activity after 60°C heat treatment, with sorbitol (0.4 M) 62.0% residual activity after 60°C heat treatment, with proline (0.4 M) 72.2% residual activity after 60°C heat treatment, with glycinebetain (0.4 M) 67.7% residual activity after 60°C heat treatment, glucose shows little tendency to protect the enzyme from loss of activity [Jaindl 2006]
Oxidation stability in Escherichia coli: oxidation inactivation catalyzed by mixed function oxidation systems requires the presence of O2, and in general, is stimulated by Fe3+ and is inhibited by catalase, by metal ion chelating agents, and by Mn2+. In addition several nonenzymatic oxidation systems, namely 1. ascorbate, Fe3+ and O2 2. Fe2+ and H2O2 or O2 3. dihydroxyfumarate, Fe2+ and O2 are also found to cause inactivation [Rhee 1985]; during exposure to ozone, the methionine and aromatic amino acid residues are oxidized rapidly in the order Met > Trp > Tyr,His > Phe. The ozone-dependent loss of activity is directly proportional to the total number of histidine residues that are modified [Berlett 1996]; conformational alterations resulting from iron catalyzed oxidative modification at the active site [Fisher 1992]; metal-catalyzing oxidation system comprised of dithiothreitol, Fe3+ and O2 [Jhon 1991]
Purification in Escherichia coli: purification methods [Rhee 1985]
Renaturation in Escherichia coli: chaperonins, groEL and groES, enhance the renaturation of dodecameric enzyme with yields of active enzyme between 75% and 85% of the original activity [Fisher 1993]
Names used in Escherichia coli: L-Glutamine synthetase [Jaindl 2006]; Glutamine synthetase [Gupta 2008, Berlicki 2008]; protein transacetylase [Gupta 2008]; TAase [Gupta 2008]

Protein in Medicago truncatula: studied in [Glevarec 2004, Seabra 2009]; cultivar Jemalong J5 [Lima 2006]; MTR_2g021255 (Q84UC1) (two transcripts arising from alternative splicing of the first intron, named GC2b-alpha and GS2b-beta) [Seabra 2010]; O04998, O04999 (O04998: MtGS1a; isozyme MtGS1a; O04999: MtGS2a; isozymes MtGS1a and MtGS2a) [Melo 2011]; O04998 [Ferreira 2017]
Natural substrates and products in Medicago truncatula: ATP + L-Glu + NH4+ -> ADP + phosphate + L-Gln (isoenzyme GS1b (EC 6.3.1.2) in concert with NADH-dependent GOGAT (EC 1.4.1.14) constitute the major route of assimilation of ammonium derived from reserve mobilization and glutamic acid/glutamine synthesis in germinating Medicago truncatula seeds. However, during post-germinative growth, although germination is held in darkness, expression of GS2 and Fd-GOGAT (EC 1.4.7.1) increases and expression of GS1b decreases in cotyledons but not in the embryo axis) [Glevarec 2004]; ATP + L-glutamate + NH3 -> ADP + phosphate + L-glutamine [Melo 2011, Ferreira 2017]
Substrates and products in Medicago truncatula: ATP + L-Glu + NH4+ -> ADP + phosphate + L-Gln [Lima 2006]; ATP + L-Glu + hydroxylamine -> ADP + phosphate + gamma-glutamyl hydroxamate [Ferreira 2017]
Cofactors in Medicago truncatula: ATP [Ferreira 2017]
Inhibitors (-) in Medicago truncatula: H2O2 (inhibits isozyme MtGS2a) [Melo 2011]; iodoacetamide (inhibits isozyme MtGS1a) [Melo 2011]; no inhibition by H2O2 and S-nitrosoglutathione, epicatechin is able to protect isozyme MtGS1a from inactivation; no inhibition by iodoacetamide, epicatechin is not able to protect isozyme MtGS2a from inactivation [Melo 2011]; N-Acetylimidazole (inhibition of isozyme MtGS1a; slight inhibition of isozyme MtGS2a) [Melo 2011]; peroxynitrite (inhibition of isozyme MtGS1a) [Melo 2011]; S-nitrosoglutathione (isozyme MtGS2a activity is inhibited by thiol residue nitrosylation) [Melo 2011]; sodium nitroprusside (NO donor sodium nitroprusside results in increased in vivo enzyme nitration accompanied by a reduction in enzyme activity; NO donor sodium nitroprusside results in increased in vivo enzyme nitration accompanied by a reduction in enzyme activity) [Melo 2011]; Tetranitromethane (inhibition of isozyme MtGS1a) [Melo 2011]
KM in Medicago truncatula: 1.8 mM for L-Glu (phosphorylated GS1a, in the presence of 0.0005 mM microcystin) [Lima 2006]; 2.8 mM for L-Glu (non-phosphorylated GS1a, in the presence of 0.0005 mM microcystin) [Lima 2006]; 2.9 mM for ATP (phosphorylated GS1a, in the presence of 0.0005 mM microcystin) [Lima 2006]; 3 mM for ATP (non-phosphorylated GS1a, in the presence of 0.0005 mM microcystin) [Lima 2006]; the enzymatic rate of GS enzymes shows a hyperbolic curve typical of the enzymes that follow the Michaelis-Menten equation regarding the ATP and glutamate and a sigmoidal curve relative to the hydroxylamine concentration [Ferreira 2017]; 0.85 mM for hydroxylamine (pH not specified in the publication, 30°C, mutant mature enzyme lacking the C-terminal peptide) [Ferreira 2017]; 0.92 mM for hydroxylamine (pH not specified in the publication, 30°C, wild-type mature enzyme) [Ferreira 2017]; 1.83 mM for ATP (pH not specified in the publication, 30°C, wild-type mature enzyme) [Ferreira 2017]; 1.95 mM for ATP (pH not specified in the publication, 30°C, mutant mature enzyme lacking the C-terminal peptide) [Ferreira 2017]; 5.7 mM for L-glutamate (pH not specified in the publication, 30°C, wild-type mature enzyme) [Ferreira 2017]; 11.52 mM for L-glutamate (pH not specified in the publication, 30°C, mutant mature enzyme lacking the C-terminal peptide) [Ferreira 2017]
Function in Medicago truncatula: physiological function (glutamine synthetase is a key enzyme for root nodule metabolism, and is a molecular target of nitric oxide in root nodules of Medicago truncatula and is regulated by tyrosine nitration. NO-mediated GS posttranslational inactivation is related to metabolite channeling to boost the nodule antioxidant defenses in response to NO) [Melo 2011]; evolution (glutamine synthetase (GS), a key enzyme in plant nitrogen metabolism, is encoded by a small family of highly homologous nuclear genes that produce cytosolic (GS1) and plastidic (GS2) isoforms. Compared to GS1, GS2 proteins have two extension peptides, one at the N- and the other at the C-terminus, which show a high degree of conservation among plant species) [Ferreira 2017]; metabolism (glutamine synthetase is a key enzyme in plant nitrogen metabolism) [Ferreira 2017]; the C-terminal extension peptide of plastid-located glutamine synthetase from Medicago truncatula is crucial for enzyme activity but needless for protein import into the plastids. The C-terminal extension peptide does not affect the solubility or the stability of the protein but likely the interaction of the enzyme with its substrates. The first 49 amino acids of the N-terminus are predicted to be the transit peptide, the sorting signal for targeting nucleus-encoded proteins to the plastids, which is cleaved during the import [Ferreira 2017]
Localisation in Medicago truncatula: cytosol [Lima 2006]; plastid (isoform GS2) [Seabra 2010]; chloroplast (isozyme MtGS2a) [Melo 2011]; cytosol (isoenzyme MtGS1a) [Melo 2011]; chloroplast (the N-terminal peptide acts as a transit peptide, targeting the protein to the plastids. The C-terminal extension peptide of plastid-located glutamine synthetase isozyme GS2a from Medicago truncatula is crucial for enzyme activity but needless for protein import into the plastids. The 16 amino acid C-terminal extension is present in all known plastid GS proteins) [Ferreira 2017]
Source tissue in Medicago truncatula: cotyledon (during post-germinative growth, expression of GS2 increases and expression of GS1b decreases in cotyledons but not in the embryo axis) [Glevarec 2004]; embryo (during post-germinative growth, expression of GS2 increases and expression of GS1b decreases in cotyledons but not in the embryo axis) [Glevarec 2004]; seed (isoenzyme GS1b (EC 6.3.1.2) in concert with NADH-dependent GOGAT (EC 1.4.1.14) constitute the major route of assimilation of ammonium derived from reserve mobilization and glutamic acid/glutamine synthesis in germinating Medicago truncatula seeds) [Glevarec 2004]; leaf [Lima 2006]; nodule [Lima 2006]; root [Lima 2006]; seed (excusively expressed in developing seeds) [Seabra 2010]; root nodule, isozyme MtGS1a [Melo 2011]
Post-translational modification in Medicago truncatula: phosphoprotein (phosphorylation in root nodules) [Lima 2006]; proteolytic modification (deduced protein contains a target peptide and is predicted to be driven to the plastid) [Seabra 2010]; nitrosylation (isozyme MtGS2a activity is inhibited by thiol residue nitrosylation) [Melo 2011]; side-chain modification (the enzyme is regulated by tyrosine nitration. The enzyme is nitrated in planta and its nitration status changes in relation to active nitrogen fixation) [Melo 2011]; proteolytic modification (the first 49 amino acids of the N-terminus are predicted to be the transit peptide, the sorting signal for targeting nucleus-encoded proteins to the plastids, which is cleaved during the import. The protein can only assemble to its active form when this sorting signal is removed) [Ferreira 2017]
Variants in Medicago truncatula: Y167F (site-directed mutagenesis of isozyme MtGS1a reduces the inhibition by tetranitromethane) [Melo 2011]; generation of a construct, MtGS2DELTACT, encoding MtGS2a mature protein (without the N-terminal plastid targeting signal) truncated at the C-terminal (lacking the last 16 amino acid residues) and with a hexahistidine tag (His-tag) fused to the N-terminal in the pET28a expression vector. The solubility and the thermal stability of MtGS2a proteins with and without the C-terminal extension peptide are similar. The specific activity of the recombinant protein without the C-terminal extension peptide, either transferase or syntethase activity, is lower compared with that of the protein with the C-terminal extension peptide [Ferreira 2017]
Subunits in Medicago truncatula: x * 47212, calculated, x * 42000, recombinant protein lacking the target peptide, SDS-PAGE [Seabra 2010]; x * 47000, about, full-length wild-type isozyme GS2a, sequence calculation, x * 41700, about, mature and active isozyme GS2a without transit peptide, sequence calculation, x * 40000, about, mutant isozyme GS2a with cleaved N- and C-terminal peptides, sequence calculation [Ferreira 2017]
Molecular weight in Medicago truncatula: 40000 Da (SDS-PAGE, GS2) [Lima 2006]; 41500 Da (SDS-PAGE, His-tagged GS1a) [Lima 2006]; 42000 Da (x * 47212, calculated, x * 42000, recombinant protein lacking the target peptide, SDS-PAGE) [Seabra 2010]; 47212 Da (x * 47212, calculated, x * 42000, recombinant protein lacking the target peptide, SDS-PAGE) [Seabra 2010]
Temperature optimum in Medicago truncatula: 30 °C (assay at) [Ferreira 2017]
pI in Medicago truncatula: 6.7 (calculated) [Seabra 2010]
Crystal structure in Medicago truncatula: to 2.35 A resolution [Seabra 2009]
Cloning in Medicago truncatula: expressed in Escherichia coli [Lima 2006]; expression in Escherichia coli [Seabra 2009]; expression in Escherichia coli, without target peptide [Seabra 2010]; expression of isozyme MtGS1a in Escherichia coli [Melo 2011]; isozyme GS2a, DNA and amino acid sequence determination and analysis, sequence comparisons of GS isoforms, recombinant expression of His6-tagged isozyme GS2a in Escherichia coli strain BL21(DE3) Codon Plus, transient expression of the isozyme GS2a in Nicotiana tabacum cv. Petit Havana SR1 foliar cells via transfection with Agrobacterium tumefaciens strain GV3101 [Ferreira 2017]
Purification in Medicago truncatula: Ni-NTA affinity chromatography and P10 Sephadex column chromatography [Lima 2006]; recombinant protein [Seabra 2009]; recombinant isozyme MtGS1a from Escherichia coli [Melo 2011]; recombinant His6-tagged isozyme GS2a from Escherichia coli strain BL21(DE3) Codon Plus by m´nickel affinity chromatography [Ferreira 2017]
Names used in Medicago truncatula: Glutamine synthetase [Lima 2006, Melo 2011]; GS1 kinase [Lima 2006]; GS1a [Lima 2006]; GS2 [Lima 2006]; GS2a [Ferreira 2017]

Protein in Exiguobacterium sp.: EAT1b_0411 (C4L2T5) [Zhang 2017]
Natural substrates and products in Exiguobacterium sp.: ATP + L-glutamate + NH3 <=> ADP + phosphate + L-glutamine [Zhang 2017]
Substrates and products in Exiguobacterium sp.: ADP + L-glutamine + hydroxylamine <=> gamma-glutamylhydroxamate + ? [Zhang 2017]; ADP + phosphate + L-glutamine <=> ATP + L-glutamate + NH3 [Zhang 2017]
Cofactors in Exiguobacterium sp.: ATP [Zhang 2017]
Metals and ions in Exiguobacterium sp.: Ba2+ (increases the activity of wild-type and mutant enzymes at 1 mM) [Zhang 2017]; Co2+ (increases the activity of the mutant enzymes at 1 mM) [Zhang 2017]; Fe3+ (increases the activity of wild-type and mutant enzymes at 1 mM) [Zhang 2017]; K+ (increases the activity of wild-type and mutant enzymes at 1 mM) [Zhang 2017]; Li+ (increases the activity of the mutant enzymes at 1 mM) [Zhang 2017]; Mg2+ (required, increases the activity of wild-type and mutant enzymes at 1 mM) [Zhang 2017]; Na+ (increases the activity of wild-type and mutant enzymes at 1 mM) [Zhang 2017]; NH4+ (increases the activity of the mutant enzymes at 1 mM) [Zhang 2017]; Ni2+ (increases the activity of the mutant enzymes at 1 mM) [Zhang 2017]; Zn2+ (increases the activity of the mutant enzymes at 1 mM) [Zhang 2017]
Inhibitors (-) in Exiguobacterium sp.: Co2+ (inhibits the activity of the wild-type enzyme at 1 mM) [Zhang 2017]; Cu2+ (Cu2+ strongly inhibits the activity of wild-type and mutant enzymes at 1 mM) [Zhang 2017]; L-phosphinothricin (the glutamine synthetase from Exiguobacterium sp. is L-phosphinothricin resistant. Molecular docking analysis indicates that the substitution of residues Glu60 and Arg64 may lead to significant changes in binding pocket) [Zhang 2017]; Li+ (inhibits the activity of the wild-type enzyme at 1 mM) [Zhang 2017]; NH4+ (inhibits the activity of the wild-type enzyme at 1 mM) [Zhang 2017]; Ni2+ (inhibits the activity of the wild-type enzyme at 1 mM) [Zhang 2017]; Zn2+ (inhibits the activity of the wild-type enzyme at 1 mM) [Zhang 2017]
Ki in Exiguobacterium sp.: 2.43 mM for L-phosphinothricin (pH 6.0, 35°C, recombinant wild-type enzyme) [Zhang 2017]; 3.75 mM for L-phosphinothricin (pH 6.0, 35°C, recombinant E60A/R64G) [Zhang 2017]; 4.14 mM for L-phosphinothricin (pH 6.0, 35°C, recombinant E60A) [Zhang 2017]; 4.91 mM for L-phosphinothricin (pH 6.0, 35°C, recombinant R64G) [Zhang 2017]
KM in Exiguobacterium sp.: Michaelis-Menten kinetics [Zhang 2017]; 0.00091 mM for ADP (pH 6.0, 35°C, recombinant mutant R64G) [Zhang 2017]; 0.00461 mM for ADP (pH 6.0, 35°C, recombinant mutant E60A) [Zhang 2017]; 0.00673 mM for L-glutamine (pH 6.0, 35°C, recombinant mutant E60A/R64G) [Zhang 2017]; 0.00865 mM for ADP (pH 6.0, 35°C, recombinant wild-type enzyme) [Zhang 2017]; 0.00888 mM for L-glutamine (pH 6.0, 35°C, recombinant mutant E60A) [Zhang 2017]; 0.00982 mM for L-glutamine (pH 6.0, 35°C, recombinant mutant R64G) [Zhang 2017]; 0.0113 mM for ADP (pH 6.0, 35°C, recombinant mutant E60A/R64G) [Zhang 2017]; 0.012 mM for L-glutamine (pH 6.0, 35°C, recombinant wild-type enzyme) [Zhang 2017]
kcat in Exiguobacterium sp.: 1.05 s-1 for ADP (pH 6.0, 35°C, recombinant wild-type enzyme) [Zhang 2017]; 1.62 s-1 for L-glutamine (pH 6.0, 35°C, recombinant wild-type enzyme) [Zhang 2017]; 4 s-1 for ADP (pH 6.0, 35°C, recombinant mutant E60A/R64G) [Zhang 2017]; 4.67 s-1 for ADP (pH 6.0, 35°C, recombinant mutant E60A) [Zhang 2017]; 8.96 s-1 for L-glutamine (pH 6.0, 35°C, recombinant mutant E60A/R64G) [Zhang 2017]; 9.27 s-1 for L-glutamine (pH 6.0, 35°C, recombinant mutant E60A) [Zhang 2017]; 9.53 s-1 for ADP (pH 6.0, 35°C, recombinant mutant R64G) [Zhang 2017]; 13.4 s-1 for L-glutamine (pH 6.0, 35°C, recombinant mutant R64G) [Zhang 2017]
kcat/KM in Exiguobacterium sp.: 0.104 mM-1 s-1 for L-glutamine (pH 6.0, 35°C, recombinant mutant E60A) [Zhang 2017]; 0.135 mM-1 s-1 for L-glutamine (pH 6.0, 35°C, recombinant wild-type enzyme) [Zhang 2017]; 1.33 mM-1 s-1 for L-glutamine (pH 6.0, 35°C, recombinant mutant E60A/R64G) [Zhang 2017]; 1.36 mM-1 s-1 for L-glutamine (pH 6.0, 35°C, recombinant mutant R64G) [Zhang 2017]; 121 mM-1 s-1 for ADP (pH 6.0, 35°C, recombinant wild-type enzyme) [Zhang 2017]; 350 mM-1 s-1 for ADP (pH 6.0, 35°C, recombinant mutant E60A/R64G) [Zhang 2017]; 1030 mM-1 s-1 for ADP (pH 6.0, 35°C, recombinant mutant E60A) [Zhang 2017]; 10500 mM-1 s-1 for ADP (pH 6.0, 35°C, recombinant mutant R64G) [Zhang 2017]
Function in Exiguobacterium sp.: structure-function relationships of wild-type and mutant enzymes, ligand molecular docking, homology structure modeling using the crystal structure of the enzyme from Bacillus subtilis, PDB ID 4LNF, as a template, overview [Zhang 2017]; physiological function (glutamine synthetase is an important enzyme that catalyzes the conversion of L-glutamate into L-glutamine and ammonia in an energy dependent reaction with the simultaneous hydrolysis of ATP to ADP. In the cellular system, the enzyme plays an important role in nitrogen metabolism under ammonia-limiting conditions) [Zhang 2017]
Variants in Exiguobacterium sp.: E60A (site-directed mutagenesis, the E60A mutant has about 2.2fold increased activity compared to wild-type) [Zhang 2017]; E60A/R64G (site-directed mutagenesis, no significant change is observed in the activity of E60A/R64G mutant) [Zhang 2017]; F239Y (site-directed mutagenesis, the mutant has slightly reduced activity compared to wild-type) [Zhang 2017]; P135S (site-directed mutagenesis, the mutant has slightly reduced activity compared to wild-type) [Zhang 2017]; R64G (site-directed mutagenesis, the binding pocket undergoes dramatic changes when Arg site of 64 is substituted by Gly, thus promoting the rapid capture of substrates and leading to increase in activity and PPT-resistance of mutant R64G. Kinetic analysis shows that the kcat of R64G mutant is increased by 8.10, 7.25 and 7.63fold for ADP, glutamine and hydroxylamine, respectively, the mutant has about 1.9fold increased activity compared to wild-type) [Zhang 2017]; V241D (site-directed mutagenesis, the mutant has slightly increased activity compared to wild-type) [Zhang 2017]; Y305F (site-directed mutagenesis, the mutant has reduced activity compared to wild-type) [Zhang 2017]; Y375P (site-directed mutagenesis, the mutant has slightly increased activity compared to wild-type) [Zhang 2017]
Subunits in Exiguobacterium sp.: x * 50100, wild-type enzyme, SDS-PAGE, x * 79600, recombinant GST-tagged wild-type enzyme, SDS-PAGE [Zhang 2017]
pH optimum in Exiguobacterium sp.: 6 (assay at) [Zhang 2017]
Temperature optimum in Exiguobacterium sp.: 35 °C (wild-type enzyme) [Zhang 2017]; 40 °C (enzyme mutant R64G) [Zhang 2017]; 45 °C (enzyme mutant E60A) [Zhang 2017]
Thermal stability in Exiguobacterium sp.: 50 °C (purified wild-type and mutant enzymes are completely stable for at least 3 h) [Zhang 2017]; 60 °C (purified the wild-type enzyme shows 50% reduction in activity after 1 h) [Zhang 2017]; 70 °C (purified mutant enzymes R64G and E60A are 4.3 and 5.7times, respectively, more stable at 70°C than the wild-type, wild-type enzyme shows 50% reduction in activity after 0.5 h, the E60A and R64G mutants retain approximately 40% of their original activities after 3 h, but a rapid decrease occurs in the activities of wild-type and mutant E60A/R64G) [Zhang 2017]
Cloning in Exiguobacterium sp.: recombinant expression of GST-tagged wild-type and mutant enzymes in Escherichia coli strain BL21(DE3) [Zhang 2017]
Purification in Exiguobacterium sp.: recombinant GST-tagged wild-type and mutant enzymes from Escherichia coli strain BL21(DE3) by glutathione affinity chromatography, tag cleavage by 3C protease, and [Zhang 2017]

Protein in Triticum aestivum: isoenzyme GS1 [Kichey 2005]; studied in [Wang 2007]; isozyme GS2 [Berlicki 2008]; GS2 (Q45NB2), GS2 (Q45NB3), GS2 (Q45NB4), GS1 (Q45NB5), LOC123145423 (Q45NB6), LOC123128319 (Q45NB7), Q6RUI9, Q6RUJ0, Q6RUJ1, Q6RUJ2 (GS2 (Q45NB2): isozyme GS2c; cv. Cadenza, 10 genes from 4 subfamilies, from hexaploid wheat; GS2 (Q45NB3): isozyme GS2b; cv. Cadenza, contains 10 genes from 4 subfamilies, from hexaploid wheat; GS2 (Q45NB4): isozyme GS2a; cv. Cadenza, 10 genes from 4 subfamilies, from hexaploid wheat; GS1 (Q45NB5): isozyme GS1c; cv. Cadenza, 10 genes from 4 subfamilies, from hexaploid wheat; LOC123145423 (Q45NB6): isozyme GS1b; cv. Cadenza, 10 genes from 4 subfamilies, from hexaploid wheat; LOC123128319 (Q45NB7): isozyme GS1a; cv. Cadenza, 10 genes from 4 subfamilies, from hexaploid wheat; Q6RUI9: isozyme GSe2; cv. Cadenza, 10 genes from 4 subfamilies, from hexaploid wheat; Q6RUJ0: isozyme GSe1; cv. Cadenza, 10 genes from 4 subfamilies, from hexaploid wheat; Q6RUJ1: isozyme GSr2; cv. Cadenza, 10 genes from 4 subfamilies, from hexaploid wheat; Q6RUJ2: isozyme GSr1; cv. Cadenza, 10 genes from 4 subfamilies, from hexaploid wheat) [Bernard 2008]
Reaction and mechanism in Triticum aestivum: ATP + L-glutamate + NH3 = ADP + phosphate + L-glutamine (reaction mechanism) [Berlicki 2008]
Natural substrates and products in Triticum aestivum: ATP + L-glutamate + NH3 -> ADP + phosphate + L-glutamine [Berlicki 2008]; ATP + L-glutamate + NH3 -> ADP + phosphate + L-glutamine (GS sub-families vary during leaf development and senescence, overview) [Bernard 2008]; ATP + L-glutamate + NH3 -> ADP + phosphate + L-glutamine (GS sub-families vary during leaf development and senescence, overview. The cytosolic isozymes GS1 and GSr, dominant enzyme forms during leaf senescence, play major roles in assimilating ammonia during the critical phases of remobilisation of nitrogen to the grain, overview) [Bernard 2008]
Substrates and products in Triticum aestivum: ATP + L-Glu + NH4+ -> ADP + phosphate + L-Gln [Wang 2007]; ATP + L-glutamate + NH3 -> ADP + phosphate + L-glutamine (a two-step reaction with phosphorylation of L-glutamate by ATP to give gamma-glutamyl phosphate followed by addition of ammonia and release of phosphate resulting in L-glutamine, phosphate and ADP) [Berlicki 2008]; structure-activity relationship, overview [Berlicki 2008]; ATP + L-glutamate + NH3 -> ADP + phosphate + L-glutamine [Bernard 2008]
Cofactors in Triticum aestivum: ATP [Berlicki 2008, Bernard 2008]
Metals and ions in Triticum aestivum: Mg2+ [Berlicki 2008, Bernard 2008]
Inhibitors (-) in Triticum aestivum: NaCl (84.11% decrease of activity at 300 mM) [Wang 2007]; structure-activity relationships and inhibitor design, overview [Berlicki 2008]; Phosphinothricin (isolated from Streptomyces viridochromogenes) [Berlicki 2008]
Ki in Triticum aestivum: 0.009 mM for Phosphinothricin (isozyme GS2) [Berlicki 2008]
Localisation in Triticum aestivum: cytosol (isoenzyme GS1) [Kichey 2005]; chloroplast (the plastidic isozyme contains a transit peptide) [Bernard 2008]; cytosol (during leaf senescence the cytosolic isozymes GS1 and GSr are the predominant forms) [Bernard 2008]
Source tissue in Triticum aestivum: leaf (in mature flag leaves, large amounts of isoenzyme GS1 are detected in the connections between the mestome sheath cells and the vascular cells. Parallel to leaf senescence, an increase of a GS1 polypeptide (GS1b) is detected in the mesophyll cytosol of senescing leaves, while the content of another polypeptide (GS1a) in the phloem companion cells remains practically constant in both leaves and stem) [Kichey 2005]; stem [Kichey 2005]; leaf [Wang 2007, Bernard 2008]; GS1 mRNA is detected in all tissues, with transcripts being most abundant in glume and flag leaf tissue and least abundant in seedling leaves, detection by immunohistochemic analysis and in situ hybridization, overview [Bernard 2008]; GS2 mRNA is detected in all wheat tissues examined, with the highest level in mature leaf and peduncle tissues, to a lesser extent in photosynthetic glumes and with some expression in the root, detection by immunohistochemic analysis and in situ hybridization, overview [Bernard 2008]; GSr transcripts are prevalent in glume and root tissue but lower levels occur in leaf tissue especially at a young developmental stage, detection by immunohistochemic analysis and in situ hybridization, overview [Bernard 2008]; the level of GSe mRNA is very low without prevalence for any tissue, detection by immunohistochemic analysis and in situ hybridization, overview [Bernard 2008]; root [Bernard 2008]
Subunits in Triticum aestivum: decamer [Berlicki 2008]; x * 38660, sequence calculation, isozyme GSr2 [Bernard 2008]; x * 38730, sequence calculation, isozyme GSr1 [Bernard 2008]; x * 39200, sequence calculation, isozyme GS1a [Bernard 2008]; x * 39210, sequence calculation, isozyme GS1a [Bernard 2008]; x * 39240, sequence calculation, isozyme GS1c [Bernard 2008]; x * 39470, sequence calculation, isozyme GSe2 [Bernard 2008]; x * 39480, sequence calculation, isozyme GSe1 [Bernard 2008]; x * 46640, sequence calculation, isozyme GS2b, x * 41710, sequence calculation, mature peptide of isozyme GS2b [Bernard 2008]; x * 46690, sequence calculation, isozyme GS2a, x * 41760, sequence calculation, mature peptide of isozyme GS2a [Bernard 2008]; x * 46700, sequence calculation, isozyme GS2c, x * 41770, sequence calculation, mature peptide of isozyme GS2c [Bernard 2008]
Molecular weight in Triticum aestivum: 38660 Da (x * 38660, sequence calculation, isozyme GSr2) [Bernard 2008]; 38730 Da (x * 38730, sequence calculation, isozyme GSr1) [Bernard 2008]; 39200 Da (x * 39200, sequence calculation, isozyme GS1a) [Bernard 2008]; 39210 Da (x * 39210, sequence calculation, isozyme GS1a) [Bernard 2008]; 39240 Da (x * 39240, sequence calculation, isozyme GS1c) [Bernard 2008]; 39470 Da (x * 39470, sequence calculation, isozyme GSe2) [Bernard 2008]; 39480 Da (x * 39480, sequence calculation, isozyme GSe1) [Bernard 2008]; 41710 Da (x * 46640, sequence calculation, isozyme GS2b, x * 41710, sequence calculation, mature peptide of isozyme GS2b) [Bernard 2008]; 41760 Da (x * 46690, sequence calculation, isozyme GS2a, x * 41760, sequence calculation, mature peptide of isozyme GS2a) [Bernard 2008]; 41770 Da (x * 46700, sequence calculation, isozyme GS2c, x * 41770, sequence calculation, mature peptide of isozyme GS2c) [Bernard 2008]; 46640 Da (x * 46640, sequence calculation, isozyme GS2b, x * 41710, sequence calculation, mature peptide of isozyme GS2b) [Bernard 2008]; 46690 Da (x * 46690, sequence calculation, isozyme GS2a, x * 41760, sequence calculation, mature peptide of isozyme GS2a) [Bernard 2008]; 46700 Da (x * 46700, sequence calculation, isozyme GS2c, x * 41770, sequence calculation, mature peptide of isozyme GS2c) [Bernard 2008]
pH optimum in Triticum aestivum: 7.6 (assay at) [Bernard 2008]
Temperature optimum in Triticum aestivum: 30 °C (assay at) [Bernard 2008]
pI in Triticum aestivum: 4.96 (sequence calculation, mature peptide of isozyme GS2c) [Bernard 2008]; 5.14 (sequence calculation, mature peptide of isozyme GS2b) [Bernard 2008]; 5.14 (sequence calculation, mature peptide of isozyme GS2c) [Bernard 2008]; 5.34 (sequence calculation, isozyme GSr2) [Bernard 2008]; 5.35 (sequence calculation, isozyme GSr1) [Bernard 2008]; 5.41 (sequence calculation, isozyme GS1a) [Bernard 2008]; 5.41 (sequence calculation, isozyme GS1c) [Bernard 2008]; 5.42 (sequence calculation, isozyme GS2a) [Bernard 2008]; 5.53 (sequence calculation, isozyme GSe1) [Bernard 2008]; 5.66 (sequence calculation, isozyme GSe2) [Bernard 2008]; 5.75 (sequence calculation, isozyme GS2c) [Bernard 2008]; 6.04 (sequence calculation, isozyme GS2b) [Bernard 2008]
Cloning in Triticum aestivum: DNA and amino acid sequence determination and analysis, ten GS sequences are classified into four subfamilies: GS2 a, b and c, GS1 a, b and c, GSr 1 and 2, and GSe 1 and 2, isozyme sequence comparison, genotyping, and phylogenetic analysis. Functional complementation of a haploid Saccharomyces cerevisiae strain Dgln1, Gln-auxotroph and generated from the diploid yeast Y25454 [Bernard 2008]
Names used in Triticum aestivum: GS1 [Kichey 2005]; Glutamine synthetase [Wang 2007, Berlicki 2008, Bernard 2008]

References:
[Rhee 1985] Rhee, S.G.; Chock, P.B.; Stadtman, E.R. Glutamine synthetase from Escherichia coli (1985), Methods Enzymol., 113, 213-241.
[Zolkiewski 1995] Zolkiewski, M.; Nosworthy, N.J.; Ginsburg, A. Urea-induced dissociation and unfolding of dodecameric glutamine synthetase from Escherichia coli: calorimetric and spectral studies (1995), Protein Sci., 4, 1544-1552.
[Alibhai 1994] Alibhai, M.; Villafranca, J.J. Kinetic and mutagenic studies of the role of the active site residues Asp-50 and Glu-327 of Escherichia coli glutamine synthetase (1994), Biochemistry, 33, 682-686.
[Berlett 1996] Berlett, B.S.; Levine, R.L.; Stadtman, E.R. Comparison of the effects of ozone on the modification of amino acid residues in glutamine synthetase and bovine serum albumin (1996), J. Biol. Chem., 271, 4177-4182.
[Fisher 1993] Fisher, M.T. On the assembly of dodecameric glutamine synthetase from stable chaperonin complexes (1993), J. Biol. Chem., 268, 13777-13779.
[Fisher 1992] Fisher, M.T.; Stadtman, E.R. Oxidative modification of Escherichia coli glutamine synthetase. Decreases in the thermodynamic stability of protein structure and specific changes in the active site conformation (1992), J. Biol. Chem., 267, 1872-1880.
[Jhon 1991] Jhon, D.Y.; Kim, K.; Byun, S.M. The sites of cleavage on Escherichia coli glutamine synthetase by dithiothreitol, Fe(III) and O2 (1991), BioFactors, 3, 121-125.
[Dabrowski 1996] Dabrowski, M.J.; Dietze, E.C.; Atkins, W.M. Engineering the aggregation properties of dodecameric glutamine synthetase: a single amino acid substitution controls salting out (1996), Protein Eng., 9, 291-298.
[Pearson 2005] Pearson, J.T.; Dabrowski, M.J.; Kung, I.; Atkins, W.M. The central loop of Escherichia coli glutamine synthetase is flexible and functionally passive (2005), Arch. Biochem. Biophys., 436, 397-405.
[Luo 2005] Luo, S.; Kim, G.; Levine, R.L. Mutation of the adenylylated tyrosine of glutamine synthetase alters its catalytic properties (2005), Biochemistry, 44, 9441-9446.
[Kichey 2005] Kichey, T.; Le Gouis, J.; Sangwan, B.; Hirel, B.; Dubois, F. Changes in the cellular and subcellular localization of glutamine synthetase and glutamate dehydrogenase during flag leaf senescence in wheat (Triticum aestivum L.) (2005), Plant Cell Physiol., 46, 964-974.
[Glevarec 2004] Glevarec, G.; Bouton, S.; Jaspard, E.; Riou, M.T.; Cliquet, J.B.; Suzuki, A.; Limami, A.M. Respective roles of the glutamine synthetase/glutamate synthase cycle and glutamate dehydrogenase in ammonium and amino acid metabolism during germination and post-germinative growth in the model legume Medicago truncatula (2004), Planta, 219, 286-297.
[Jaindl 2006] Jaindl, M.; Popp, M. Cyclitols protect glutamine synthetase and malate dehydrogenase against heat induced deactivation and thermal denaturation (2006), Biochem. Biophys. Res. Commun., 345, 761-765.
[Lima 2006] Lima, L.; Seabra, A.; Melo, P.; Cullimore, J.; Carvalho, H. Post-translational regulation of cytosolic glutamine synthetase of Medicago truncatula (2006), J. Exp. Bot., 57, 2751-2761.
[Wang 2007] Wang, Z.Q.; Yuan, Y.Z.; Ou, J.Q.; Lin, Q.H.; Zhang, C.F. Glutamine synthetase and glutamate dehydrogenase contribute differentially to proline accumulation in leaves of wheat (Triticum aestivum) seedlings exposed to different salinity (2007), J. Plant Physiol., 164, 695-701.
[Gupta 2008] Gupta, G.; Baghel, A.S.; Bansal, S.; Tyagi, T.K.; Kumari, R.; Saini, N.K.; Ponnan, P.; Kumar, A.; Bose, M.; Saluja, D.; Patkar, S.A.; Parmar, V.S.; Raj, H.G. Establishment of glutamine synthetase of Mycobacterium smegmatis as a protein acetyltransferase utilizing polyphenolic acetates as the acetyl group donors (2008), J. Biochem., 144, 709-715.
[Berlicki 2008] Berlicki, L. Inhibitors of glutamine synthetase and their potential application in medicine (2008), Mini Rev. Med. Chem., 8, 869-878.
[Bernard 2008] Bernard, S.M.; Moeller, A.L.; Dionisio, G.; Kichey, T.; Jahn, T.P.; Dubois, F.; Baudo, M.; Lopes, M.S.; Terce-Laforgue, T.; Foyer, C.H.; Parry, M.A.; Forde, B.G.; Araus, J.L.; Hirel, B.; Schjoerring, J.K.; Habash, D.Z. Gene expression, cellular localisation and function of glutamine synthetase isozymes in wheat (Triticum aestivum L.) (2008), Plant Mol. Biol., 67, 89-105.
[Seabra 2009] Seabra, A.R.; Carvalho, H.; Pereira, P.J. Crystallization and preliminary crystallographic characterization of glutamine synthetase from Medicago truncatula (2009), Acta Crystallogr. Sect. F, 65, 1309-1312.
[Seabra 2010] Seabra, A.; Vieira, C.; Cullimore, J.; Carvalho, H. Medicago truncatula contains a second gene encoding a plastid located glutamine synthetase exclusively expressed in developing seeds (2010), BMC Plant Biol., 10, 183.
[Melo 2011] Melo, P.M.; Silva, L.S.; Ribeiro, I.; Seabra, A.R.; Carvalho, H.G. Glutamine synthetase is a molecular target of nitric oxide in root nodules of Medicago truncatula and is regulated by tyrosine nitration (2011), Plant Physiol., 157, 1505-1517.
[Zhang 2017] Zhang, S.; Han, Y.; Kumar, A.; Gao, H.; Liu, Z.; Hu, N. Characterization of an L-phosphinothricin resistant glutamine synthetase from Exiguobacterium sp. and its improvement (2017), Appl. Microbiol. Biotechnol., 101, 3653-3661 .
[Ferreira 2017] Ferreira, M.J.; Vale, D.; Cunha, L.; Melo, P. Role of the C-terminal extension peptide of plastid located glutamine synthetase from Medicago truncatula crucial for enzyme activity and needless for protein import into the plastids (2017), Plant Physiol. Biochem., 111, 226-233 .